Curated chemical-gene interactions, Comparative Toxicogenomics Database
Organism: Rattus norvegicus

The compound results in decreased expression of protein:
- Cyp11a1, Cyp19a1 (PMID 21126571)
- Fga, Fgb (PMID 444225)
- Atp7a (PMID 23174565)
- Gja1 (PMID 34283317)
- Hif1a (PMID 31850806)
- Ret (PMID 17555550)

The compound results in increased expression of mRNA:
- Plp1, Rarb (PMID 19450544)
- Cyp1b1 (PMID 39580082)
- Fos (PMID 9417049)
- Il10 (PMID 19395591)
- Ptgs2 (PMID 11286988)

The compound results in decreased expression of mRNA:
- Nefh, Nefl, S100b (PMID 19146868)
- Ccnd1 (PMID 27853917)
- Testin (PMID 11090432)

The compound affects the expression of mRNA:
- Cftr (PMID 17290305)
- Cyp1a1 (PMID 11516172)
- Mbp (PMID 22954530)
- Ptgs2 (PMID 39580082)

The compound results in decreased degradation of mRNA:
- Nefh, Nefl, Nefm (PMID 1280263)

The compound results in increased activity of protein:
- Casp3 (PMID 15860571)

The compound results in increased expression of protein:
- Ddit4 (PMID 22689575)

The compound results in increased phosphorylation of protein:
- Jun (PMID 9751194)

The compound results in increased stability of protein:
- Jun (PMID 12169099)

The compound results in increased localization of protein:
- Src (PMID 10401681)

The compound results in decreased secretion of protein:
- Testin (PMID 11090432)

Interactions in context:
- the compound inhibits the reaction [Particulate Matter results in increased expression of and results in increased activity of ABCB1 protein] (PMID 18474546)
- the compound inhibits the reaction [[Particulate Matter results in increased expression of and results in increased activity of ABCB1 protein] which results in increased uptake of (N-5-(4-nitrobenzofurazan-7-yl)lysyl(8))cyclosporine] (PMID 18474546)
- the compound inhibits the reaction [Vehicle Emissions results in increased expression of and results in increased activity of ABCB1 protein] (PMID 18474546)
- the compound inhibits the reaction [[Vehicle Emissions results in increased expression of and results in increased activity of ABCB1 protein] which results in increased uptake of (N-5-(4-nitrobenzofurazan-7-yl)lysyl(8))cyclosporine] (PMID 18474546)
- the compound inhibits the reaction [tetrabromobisphenol A results in increased expression of and results in increased activity of ABCB1A protein] (PMID 30830211)
- the compound inhibits the reaction [4-(3-(2-propyl-3-hydroxy-4-acetyl)phenoxy)propyloxyphenoxy acetic acid results in increased expression of ACSL6 mRNA] (PMID 10585473)
- the compound inhibits the reaction [[Hydrogen Peroxide co-treated with sodium arsenite] results in increased phosphorylation of AKT1 protein] (PMID 12472888)
- the compound promotes the reaction [Tetrachlorodibenzodioxin results in increased expression of ALDH3A1 mRNA] (PMID 1953764)
- [Tetrachlorodibenzodioxin co-treated with the compound] affects the expression of ALDH3A1 mRNA (PMID 39580082)
- the compound inhibits the reaction [Fish Oils results in increased activity of ALPI protein] (PMID 15599000)
- the compound inhibits the reaction [Epinephrine results in increased activity of AOC1 protein] (PMID 2860926)
- the compound inhibits the reaction [Isoproterenol results in increased activity of AOC1 protein] (PMID 6218830)
- the compound inhibits the reaction [Terbutaline results in increased activity of AOC1 protein] (PMID 2860926)
- [Lactic Acid co-treated with the compound] results in increased expression of AQP4 protein (PMID 18406487)
- the compound inhibits the reaction [Methotrexate results in increased activity of ASNS protein] (PMID 6122150)
- cupric chloride inhibits the reaction [the compound results in decreased expression of ATP7A protein] (PMID 23174565)
- the compound inhibits the reaction [TGFB1 protein results in increased expression of BAX protein] (PMID 9790906)
- obeticholic acid promotes the reaction [the compound results in increased activity of CASP3 protein] (PMID 15860571)
- the compound inhibits the reaction [Clofibrate results in increased expression of CAT protein] (PMID 6845354)
- the compound inhibits the reaction [mono-(2-ethylhexyl)phthalate results in increased expression of CAT protein] (PMID 6845354)
- the compound inhibits the reaction [Dibutyl Phthalate results in decreased expression of CDH1 mRNA] (PMID 39461407)
- the compound promotes the reaction [necrostatin-1 inhibits the reaction [Dibutyl Phthalate results in decreased expression of CDH1 protein]] (PMID 39461407)
- the compound inhibits the reaction [manganese chloride results in increased expression of CDKN1A protein] (PMID 22542671)
- the compound inhibits the reaction [Estradiol results in increased expression of CKB protein] (PMID 7839363)
- the compound inhibits the reaction [Methoxychlor results in increased expression of CKB protein] (PMID 7839363)
- the compound inhibits the reaction [Azithromycin results in increased activity of CTSB protein] (PMID 8830663)
- the compound inhibits the reaction [Tetrachlorodibenzodioxin results in increased activity of CYP1A1 protein] (PMID 39580082)
- the compound promotes the reaction [Tetrachlorodibenzodioxin results in increased expression of CYP1A1 mRNA] (PMID 39580082)
- the compound inhibits the reaction [Vehicle Emissions results in increased expression of CYP1B1 protein] (PMID 21867498)
- the compound promotes the reaction [Tetrachlorodibenzodioxin results in increased expression of CYP1B1 mRNA] (PMID 39580082)
- Tetrachlorodibenzodioxin promotes the reaction [the compound results in increased expression of CYP1B1 mRNA] (PMID 39580082)
- the compound inhibits the reaction [pyridine results in increased activity of CYP2E1 protein] (PMID 1968335)
- the compound inhibits the reaction [pyridine results in increased expression of CYP2E1 protein] (PMID 1968335)
- the compound inhibits the reaction [pyridine results in increased expression of CYP3A2 mRNA] (PMID 11181506)
- the compound inhibits the reaction [pyridine results in increased expression of CYP3A23-3A1 mRNA] (PMID 11181506)
- [EGF protein co-treated with the compound] results in increased expression of DDIT4 protein (PMID 22689575)
- the compound inhibits the reaction [Hydrogen Peroxide results in increased activity of DIO3 protein] (PMID 18420745)
- [the compound co-treated with FASLG protein] results in decreased expression of DNMT3A mRNA (PMID 19833194)
- [the compound co-treated with FASLG protein] results in decreased expression of DNMT3A protein (PMID 19833194)
- the compound inhibits the reaction [Particulate Matter results in increased expression of EDNRA mRNA] (PMID 20561571)
- the compound inhibits the reaction [Particulate Matter results in increased expression of EDNRA protein] (PMID 20561571)
- [Dimethyl Sulfoxide co-treated with the compound] results in decreased expression of EDNRA mRNA (PMID 20561571)
- [Dimethyl Sulfoxide co-treated with the compound] results in decreased expression of EDNRA protein (PMID 20561571)
- the compound inhibits the reaction [Dimethyl Sulfoxide results in increased expression of EDNRB mRNA] (PMID 20561571)
- the compound inhibits the reaction [Dimethyl Sulfoxide results in increased expression of EDNRB protein] (PMID 20561571)
- the compound inhibits the reaction [Particulate Matter results in increased expression of EDNRB mRNA] (PMID 20561571)
- the compound inhibits the reaction [Particulate Matter results in increased expression of EDNRB protein] (PMID 20561571)
- the compound inhibits the reaction [Smoke analog results in increased expression of EDNRB protein] (PMID 20716444)
- the compound inhibits the reaction [[bafilomycin A1 co-treated with EGF protein] results in decreased abundance of Arginine] (PMID 22689575)
- the compound inhibits the reaction [[bafilomycin A1 co-treated with EGF protein] results in decreased abundance of Asparagine] (PMID 22689575)
- the compound inhibits the reaction [[bafilomycin A1 co-treated with EGF protein] results in decreased abundance of Isoleucine] (PMID 22689575)
- the compound inhibits the reaction [[bafilomycin A1 co-treated with EGF protein] results in decreased abundance of Leucine] (PMID 22689575)
- the compound inhibits the reaction [[bafilomycin A1 co-treated with EGF protein] results in decreased abundance of Lysine] (PMID 22689575)
- the compound inhibits the reaction [[bafilomycin A1 co-treated with EGF protein] results in decreased abundance of Methionine] (PMID 22689575)
- the compound inhibits the reaction [[bafilomycin A1 co-treated with EGF protein] results in decreased abundance of Ornithine] (PMID 22689575)
- the compound inhibits the reaction [[bafilomycin A1 co-treated with EGF protein] results in decreased abundance of Phenylalanine] (PMID 22689575)
- the compound inhibits the reaction [[bafilomycin A1 co-treated with EGF protein] results in decreased abundance of Tyrosine] (PMID 22689575)
- the compound inhibits the reaction [[bafilomycin A1 co-treated with EGF protein] results in decreased abundance of Valine] (PMID 22689575)
- the compound inhibits the reaction [benzyloxycarbonylleucyl-leucyl-leucine aldehyde inhibits the reaction [EGF protein results in increased phosphorylation of RPS6KB1 protein]] (PMID 22689575)
- the compound promotes the reaction [[EGF protein co-treated with Estradiol] results in increased expression of FOS mRNA] (PMID 12632255)
- the compound inhibits the reaction [Asbestos, Crocidolite results in increased expression of EGFR protein] (PMID 26368632)
- the compound inhibits the reaction [dimethylarsinous acid results in increased phosphorylation of EIF2AK3 protein] (PMID 22425709)
- the compound inhibits the reaction [EIF4EBP1 protein binds to EIF4E protein] (PMID 22689575)
- the compound promotes the reaction [EIF4EBP1 protein binds to EIF4G1 protein] (PMID 22689575)
- the compound inhibits the reaction [Okadaic Acid results in decreased expression of ELN mRNA] (PMID 8997264)
- the compound inhibits the reaction [Dinoprost affects the localization of FGF2 protein] (PMID 15654655)
- the compound promotes the reaction [FGF2 protein results in increased expression of SERPINE1 mRNA] (PMID 9798919)
- the compound inhibits the reaction [Triiodothyronine results in increased expression of FGFR1 mRNA] (PMID 12805413)
- the compound promotes the reaction [25-hydroxycholesterol results in increased expression of FHL1 mRNA] (PMID 17161435)
- Cadmium Chloride promotes the reaction [the compound results in increased expression of FOS mRNA] (PMID 9650640)
- [the compound co-treated with Cadmium] results in increased expression of FOS mRNA (PMID 1696944)
- the compound inhibits the reaction [Hydrogen Peroxide results in increased expression of FOS protein] (PMID 15136564)
- the compound promotes the reaction [Cadmium Chloride results in increased expression of FOS mRNA] (PMID 9417049, 9650640)
- Dactinomycin inhibits the reaction [[the compound co-treated with Cadmium] results in increased expression of FOS mRNA] (PMID 1696944)
- the compound inhibits the reaction [Isoproterenol results in increased activity of G6PD protein] (PMID 1978808)
- the compound inhibits the reaction [notoginsenoside R1 results in increased expression of GCLC protein] (PMID 24437944)
- 9,10-Dimethyl-1,2-benzanthracene promotes the reaction [the compound results in decreased expression of GJA1 protein] (PMID 36863560)
- the compound promotes the reaction [Benzo(a)pyrene results in decreased expression of GJA1 protein] (PMID 34283317)
- the compound inhibits the reaction [Dextroamphetamine results in increased expression of GRM5 mRNA] (PMID 11665859)
- the compound inhibits the reaction [Dextroamphetamine results in increased expression of GRM5 protein] (PMID 11665859)
- the compound promotes the reaction [methylmercuric chloride results in decreased expression of HIF1A protein] (PMID 31850806)
- the compound inhibits the reaction [15-deoxyprostaglandin J2 results in increased expression of HMOX1 protein] (PMID 20020468)
- the compound inhibits the reaction [cobaltous chloride results in increased expression of HMOX1 mRNA] (PMID 17002867)
- the compound inhibits the reaction [notoginsenoside R1 results in increased expression of HMOX1 protein] (PMID 24437944)
- the compound inhibits the reaction [Quercetin results in increased expression of HMOX1 protein] (PMID 15118350, 16647178)
- the compound inhibits the reaction [Resveratrol results in increased expression of HMOX1 protein] (PMID 15965080)
- the compound inhibits the reaction [sodium arsenite results in increased expression of HMOX1 protein] (PMID 12472888)
- the compound inhibits the reaction [Glycine results in increased expression of HNRNPK protein] (PMID 24990929)
- the compound inhibits the reaction [GIF 0010 results in increased expression of HSPA5 mRNA] (PMID 9742210)
- the compound inhibits the reaction [lead acetate results in increased expression of HSPA5 protein] (PMID 17915553)
- the compound inhibits the reaction [Mercuric Chloride results in increased expression of HSPA5 protein] (PMID 17915553)
- IL10 protein results in decreased susceptibility to the compound (PMID 19395591)
- the compound inhibits the reaction [Aldosterone results in increased expression of IL18 mRNA] (PMID 18660453)
- the compound promotes the reaction [IL1B protein results in increased expression of PTGS2 mRNA] (PMID 11286988)
- the compound inhibits the reaction [apigenin-6-C-(2''-O-rhamnopyranosyl)-fucopyranoside promotes the reaction [Glucose results in increased secretion of INS1 protein]] (PMID 19070612)
- the compound promotes the reaction [Cadmium results in increased expression of JUN mRNA] (PMID 1696944)
- the compound inhibits the reaction [KNG1 protein results in increased phosphorylation of MAPK1 protein] (PMID 16696851)
- the compound inhibits the reaction [KNG1 protein results in increased phosphorylation of MAPK3 protein] (PMID 16696851)
- the compound inhibits the reaction [KNG1 protein results in increased phosphorylation of PTGS2 protein] (PMID 16696851)
- the compound inhibits the reaction [KNG1 protein results in increased secretion of TAC1 protein] (PMID 16696851)
- the compound promotes the reaction [LHB protein results in increased expression of NR4A1 mRNA] (PMID 11416027)
- the compound promotes the reaction [[sodium arsenite co-treated with Hydrogen Peroxide] results in increased phosphorylation of MAPK1 protein] (PMID 12472888)
- the compound promotes the reaction [sodium arsenite promotes the reaction [Hydrogen Peroxide results in increased phosphorylation of MAPK3 protein]] (PMID 12472888)
- the compound promotes the reaction [Cadmium results in increased expression of MYC mRNA] (PMID 1696944)
- the compound inhibits the reaction [notoginsenoside R1 results in increased expression of NQO1 protein] (PMID 24437944)
- the compound promotes the reaction [tubacin results in decreased expression of and results in increased degradation of NR3C1 mRNA] (PMID 31778773)
- the compound inhibits the reaction [15-deoxyprostaglandin J2 results in increased expression of OPA1 protein alternative form] (PMID 20678484)
- the compound inhibits the reaction [Dexamethasone results in increased expression of ORM1 mRNA] (PMID 20599767)
- the compound inhibits the reaction [ammonium acetate results in increased expression of PARP1 protein] (PMID 15147502)
- the compound inhibits the reaction [Tetradecanoylphorbol Acetate results in increased expression of PENK mRNA] (PMID 11113530)
- the compound promotes the reaction [Colforsin results in increased expression of PENK mRNA] (PMID 11113530)
- the compound promotes the reaction [Isoproterenol results in increased expression of PLAT mRNA] (PMID 2477232)
- the compound promotes the reaction [Tretinoin results in increased expression of PLP1 mRNA] (PMID 19450544)
- the compound inhibits the reaction [POMC protein modified form results in increased chemical synthesis of Adrenal Cortex Hormones] (PMID 2993719)
- the compound inhibits the reaction [Buthionine Sulfoximine results in increased expression of PRKCD protein] (PMID 11118818)
- the compound inhibits the reaction [diethyl maleate results in increased expression of PRKCD protein] (PMID 11118818)
- the compound inhibits the reaction [Buthionine Sulfoximine results in increased expression of PRKCE protein] (PMID 11118818)
- the compound inhibits the reaction [diethyl maleate results in increased expression of PRKCE protein] (PMID 11118818)
- benzyloxycarbonylleucyl-leucyl-leucine aldehyde inhibits the reaction [the compound inhibits the reaction [cadmium sulfate results in increased expression of PTGS2 protein]] (PMID 22767315)
- the compound inhibits the reaction [cadmium sulfate results in increased expression of PTGS2 protein] (PMID 22767315)
- the compound inhibits the reaction [Isoproterenol results in increased expression of PTPN5 protein] (PMID 17623046)
- the compound promotes the reaction [Tretinoin results in increased expression of RARB mRNA] (PMID 19450544)
- the compound inhibits the reaction [TGFB1 protein results in increased expression of SERPINE1 mRNA] (PMID 9798919)
- the compound inhibits the reaction [Tretinoin results in increased expression of SLC1A1 mRNA] (PMID 19450544)
- the compound inhibits the reaction [4-hydroxyisoleucine results in increased localization of SLC2A4 protein] (PMID 22610671)
- the compound inhibits the reaction [Fructose promotes the reaction [SLC2A5 protein results in increased uptake of Fructose]] (PMID 11123204)
- SORT1 mutant form inhibits the reaction [Pentanoic Acids results in decreased susceptibility to [TNF protein co-treated with the compound]] (PMID 22555848)
- SORT1 mutant form inhibits the reaction [sodium arsenite results in decreased susceptibility to [TNF protein co-treated with the compound]] (PMID 22555848)
- the compound inhibits the reaction [methyllycaconitine results in increased expression of SRR protein] (PMID 24012499)
- the compound inhibits the reaction [lonidamine results in increased expression of TESTIN mRNA] (PMID 11090432)
- the compound inhibits the reaction [lonidamine results in increased secretion of TESTIN protein] (PMID 11090432)
- the compound inhibits the reaction [TGFB1 protein results in increased expression of TP53 protein] (PMID 9790906)
- the compound inhibits the reaction [sodium arsenite affects the localization of TIA1 protein] (PMID 19171178)
- TIA1 mutant form inhibits the reaction [Pentanoic Acids results in decreased susceptibility to [TNF protein co-treated with the compound]] (PMID 22555848)
- TIA1 mutant form inhibits the reaction [sodium arsenite results in decreased susceptibility to [TNF protein co-treated with the compound]] (PMID 22555848)
- TIMP1 protein results in decreased susceptibility to the compound (PMID 15860571)
- the compound inhibits the reaction [TNF protein results in decreased export of Potassium] (PMID 17337591)
- Pentanoic Acids results in decreased susceptibility to [TNF protein co-treated with the compound] (PMID 22555848)
- sodium arsenite results in decreased susceptibility to [TNF protein co-treated with the compound] (PMID 22555848)
- the compound inhibits the reaction [tetrachlorobenzoquinone results in increased expression of TNFRSF10B mRNA] (PMID 27484784)
- the compound inhibits the reaction [Mevinphos results in increased expression of UCHL1 protein] (PMID 15545831)
- the compound inhibits the reaction [Paraquat results in increased expression of UGT1A6 mRNA] (PMID 22846377)
- the compound promotes the reaction [Estradiol results in increased expression of VEGFA mRNA alternative form] (PMID 8344219)

Effects on cell and tissue processes:
- the compound results in decreased 1-phosphatidylinositol-4-phosphate 5-kinase activity, in Bone Marrow (PMID 9381980)
- the compound inhibits the reaction [Glyburide results in increased apoptotic DNA fragmentation], in Pancreas, Cell Line, Tumor (PMID 10799313)
- the compound inhibits the reaction [Tetrachlorodibenzodioxin results in increased apoptotic DNA fragmentation], in Thymocytes (PMID 2543382)
- the compound results in increased apoptotic DNA fragmentation, in Hepatocytes, Cells, Cultured (PMID 20108032)
- Acetylcysteine inhibits the reaction [[Lipopolysaccharides co-treated with the compound] results in increased apoptotic process], in Hepatocytes, Cell Line, Tumor (PMID 15258469)
- alpha-Tocopherol affects the reaction [[Lipopolysaccharides co-treated with the compound] results in increased apoptotic process], in Hepatocytes, Cell Line, Tumor (PMID 15258469)
- the compound inhibits the reaction [APP protein modified form results in increased apoptotic process], in Hippocampus, Neurons, Cells, Cultured (PMID 20561156)
- the compound inhibits the reaction [Caffeine results in increased apoptotic process], in Brain, Neurons (PMID 12395097)
- the compound inhibits the reaction [Calcium results in increased apoptotic process], in Ovary, Epithelium, Cells, Cultured (PMID 10963052)
- the compound inhibits the reaction [Cyclosporine results in increased apoptotic process], in Cerebellar Cortex, Neurons, Cells, Cultured (PMID 17166486)
- the compound inhibits the reaction [Dexamethasone results in increased apoptotic process], in Thymus Gland, Hematopoietic Stem Cells, Cells, Cultured (PMID 8048048)
- the compound inhibits the reaction [Glyburide results in increased apoptotic process], in Pancreas, Cell Line, Tumor (PMID 10799313)
- the compound inhibits the reaction [Oxygen results in increased apoptotic process], in PC12 Cells (PMID 9876872)
- the compound inhibits the reaction [Oxygen results in increased apoptotic process], in Embryonic Structures, Neocortex, Neurons, Cells, Cultured (PMID 9876872)
- the compound inhibits the reaction [Oxygen results in increased apoptotic process], in Embryonic Structures, Hippocampus, Neurons, Cells, Cultured (PMID 9876872)
- the compound inhibits the reaction [Oxygen results in increased apoptotic process], in Embryonic Structures, Prosencephalon, Neurons, Cells, Cultured (PMID 9876872)
- the compound inhibits the reaction [Staurosporine results in increased apoptotic process], in Hippocampus, Neurons, Cells, Cultured (PMID 20561156)
- the compound inhibits the reaction [Tacrolimus results in increased apoptotic process], in Cerebellar Cortex, Neurons, Cells, Cultured (PMID 17166486)
- the compound inhibits the reaction [TGFB1 protein results in increased apoptotic process], in Liver, Epithelial Cells, Cells, Cultured (PMID 9790906)
- the compound results in decreased apoptotic process, in Neurons, Cells, Cultured (PMID 12095650)
- the compound results in decreased apoptotic process, in Ovary, Granulosa Cells (PMID 10556781)
- the compound results in increased apoptotic process, in Hepatocytes, Cells, Cultured (PMID 20108032)
- the compound results in increased apoptotic process, in Fibroblasts, Cell Line (PMID 10506188)
- the compound results in increased apoptotic process, in Pituitary Gland, Cells, Cultured (PMID 27853917)
- [Lipopolysaccharides co-treated with the compound] results in increased apoptotic process, in Hepatocytes, Cell Line, Tumor (PMID 15258469)
- [Lipopolysaccharides co-treated with TNF co-treated with the compound] results in increased apoptotic process, in Hepatocytes, Cell Line, Tumor (PMID 15258469)
- the compound affects ATP metabolic process, in Pituitary Gland, Cells, Cultured (PMID 27853917)
- [the compound affects ATP metabolic process] which results in decreased abundance of Adenosine Triphosphate, in Pituitary Gland, Cells, Cultured (PMID 27853917)
- the compound inhibits the reaction [Buthionine Sulfoximine results in increased cell death], in PC12 Cells (PMID 9178660)
- the compound inhibits the reaction [Etoposide results in increased cell death], in PC12 Cells (PMID 7830938)
- [TNF protein co-treated with the compound] results in increased cell death, in Neostriatum, Neurons, Cell Line (PMID 12930891)
- the compound inhibits the reaction [[alpha-Amino-3-hydroxy-5-methyl-4-isoxazolepropionic Acid co-treated with aniracetam] inhibits the reaction [Glutamic Acid results in decreased cellular metabolic process]], in Cerebellum, Neurons, Cells, Cultured (PMID 15287886)
- the compound results in decreased cellular metabolic process, in Pituitary Gland, Cells, Cultured (PMID 27853917)
- the compound results in increased gluconeogenesis, in Hepatocytes, Cells, Cultured (PMID 3876337)
- the compound inhibits the reaction [[isoquercitrin affects glucose import] which results in increased uptake of Deoxyglucose], in Muscle, Skeletal (PMID 32692981)
- the compound inhibits the reaction [notoginsenoside R1 results in increased glutathione metabolic process], in PC12 Cells (PMID 24437944)
- the compound inhibits the reaction [[notoginsenoside R1 results in increased glutathione metabolic process] which results in increased abundance of Glutathione], in PC12 Cells (PMID 24437944)
- the compound results in decreased histone deacetylase activity, in Epidermis, Keratinocytes, Cells, Cultured (PMID 39580082)
- the compound inhibits the reaction [Lipopolysaccharides inhibits the reaction [15-Hydroxy-11 alpha,9 alpha-(epoxymethano)prosta-5,13-dienoic Acid results in increased muscle contraction]], in Aorta (PMID 28138957)
- the compound inhibits the reaction [Raloxifene Hydrochloride inhibits the reaction [15-Hydroxy-11 alpha,9 alpha-(epoxymethano)prosta-5,13-dienoic Acid results in increased muscle contraction]], in Aorta (PMID 28138957)
- the compound inhibits the reaction [manganese chloride results in increased positive regulation of apoptotic DNA fragmentation], in PC12 Cells (PMID 9751194)
- the compound results in increased positive regulation of apoptotic DNA fragmentation, in PC12 Cells (PMID 9751194)
- the compound inhibits the reaction [[[Aldosterone co-treated with Mifepristone] results in increased abundance of Mineralocorticoids] which results in increased positive regulation of sodium ion transport], in Kidney Tubules, Collecting, Cells, Cultured (PMID 1328298)
- the compound inhibits the reaction [[[Dexamethasone co-treated with Spironolactone] results in increased abundance of Glucocorticoids] which results in increased positive regulation of sodium ion transport], in Kidney Tubules, Collecting, Cells, Cultured (PMID 1328298)
- the compound affects the reaction [Mevinphos affects regulation of blood pressure], in Medulla Oblongata (PMID 15545831)

Compound: Cycloheximide (MeSH D003513)
